# AT3G17100 regulon

Organism: Arabidopsis thaliana
Source: AGRIS AtRegNet

Targets (1):
- PGSIP3 (AT4G33330), plant glycogenin-like starch initiation protein 3: direct, Taylor-Teeples et al. 2014, PMID 25533953

Regulator gene: sequence-specific DNA binding transcription factor
